three disacharide linked murein units (tetrapeptide crosslinked tetrapeptide (A2pm->D-ala), one uncrosslinked tetrapaptide) (middle of chain) (cpd15507) in ModelSEED biochemistry

formula C111H169N21O59, charge -6, mass 2739.0; SMILES CC(=O)NC1=COC(CO)C2OC3OC(CO)C(OC4OC(CO)C(OC5OC(CO)C(OC6OC(CO)C(OC7OC(CO)C(O)C(O)C7NC(C)=O)C(OC(C)C(=O)NC(C)C(=O)NC(CCC(=O)[O-])C(=O)NC(CCCC([NH3+])C(=O)[O-])C(=O)NC(C)C(=O)[O-])C6NC(C)=O)C(O)C5NC(C)=O)C(OC(C)C(=O)NC(C)C(=O)NC(CCC(=O)[O-])C(=O)NC(CCCC([NH3+])C(=O)[O-])C(=O)NC(C)C(=O)NC(C(=O)[O-])CCCC(C(=O)NC(C)C(=O)[O-])NC(=O)C(CCC(=O)[O-])NC(=O)C(C)NC(=O)C(C)OC12)C4NC(C)=O)C(O)C3NC(C)=O; InChIKey NPJMJVATSCHTAI-UHFFFAOYSA-H

MetaCyc CPD0-2266; BiGG murein4px4p4p

Formed in:
- H2O + three disacharide linked murein units (tetrapeptide crosslinked tetrapeptide (A2pm->D-ala) & tetrapeptide corsslinked tetrapeptide (A2pm->D-ala)) (middle of chain) <=> three disacharide linked murein units (tetrapeptide crosslinked tetrapeptide (A2pm->D-ala), one uncrosslinked tetrapaptide) (middle of chain) (rxn08898)
Consumed in:
- 2 H+ + three disacharide linked murein units (tetrapeptide crosslinked tetrapeptide (A2pm->D-ala), one uncrosslinked tetrapaptide) (middle of chain) <=> N-Acetyl-D-glucosamine(anhydrous)N-Acetylmuramyl-tetrapeptide + two disacharide linked murein units, tetrapeptide corsslinked tetrapeptide (A2pm->D-ala) (middle of chain) (rxn08940)